A compound

Properties
Formula: C23H27N3O4. HCl
Exact mass: 445.1768
Mol weight: 445.9391

The compound described above: Benexate hydrochloride
KEGG compound C13182

Cross-references
CAS: 78718-25-9
PubChem: 585246
ChEBI: 31258
NIKKAJI: J447.373F
